scytalone dehydratase (EC 4.2.1.94): catalytic mechanism

Scytalone dehydratase (SD) catalySes the dehydrations of scytalone and vermelone in the fungal melanin biosynthetic pathway. It was first identified in a phytopathogenic fungus, Magnaporthe grisea (Rice blast fungus), which causes rice blast disease. Scytalone dehydratase is a molecular target of inhibitor design efforts aimed at protecting rice plants from fungal disease [PMID:9922139, PMID:14716498].
Reference protein: Scytalone dehydratase, SDH1 (P56221) of Pyricularia oryzae (strain 70-15 / ATCC MYA-4617 / FGSC 8958) (Rice blast fungus) (Magnaporthe oryzae)
Reaction: scytalone (CHEBI:16945) => naphthalene-1,3,8-triol (CHEBI:18393) + water (CHEBI:15377)

Mechanism proposal 1 (rating 3 of 3): It is thought this mechanism proceeds through the syn elimination of water from the substrates in an E1cb-like manner. Here the substrate undergoes keto-enol tautomerisation, followed by elimination of water.
Step 1. His85 abstracts the syn proton from the substrate, initiating a keto-enol tautomerisation reaction.
Step 2. The substrate undergoes a second tautomerisation reaction, resulting in the elimination of water and the regeneration of the active site.
Chemical components: overall product formed, native state of enzyme regenerated, unimolecular elimination by the conjugate base, dehydration, assisted keto-enol tautomerisation, overall reactant used, proton transfer
References: Catalytic Mechanism of Scytalone Dehydratase: Site-Directed Mutagenisis, Kinetic Isotope Effects, and Alternate Substrates (PMID:10320327); Roles of Substrate Distortion and Intramolecular Hydrogen Bonding in Enzymatic Catalysis by Scytalone Dehydratase (PMID:11790103); Cooperative motions of protein and hydration water molecules: molecular dynamics study of scytalone dehydratase. (PMID:15469312); doi:10.1021/bi991839y; Role of a critical water in scytalone dehydratase-catalyzed reaction. (PMID:9539706)

Catalytic residues:
- Tyr50 (Tyr50 in PDB 1std chain A, CATH 3.10.450.50): proton acceptor, proton donor
- Tyr30 (Tyr30 in PDB 1std chain A, CATH 3.10.450.50): modifies pKa
- Asp31 (Asp31 in PDB 1std chain A, CATH 3.10.450.50): modifies pKa
- His110 (His110 in PDB 1std chain A, CATH 3.10.450.50): electrostatic stabiliser
- His85 (His85 in PDB 1std chain A, CATH 3.10.450.50): proton acceptor, proton donor
